Organism: Homo sapiens

Steps (the source gives no order; links and order are inferred where one step's product is used by another):

Reaction 1: Complex assembly
Inputs: uPA/uPAR {active, form 2} [plasma membrane] + alphaM/beta2 Integrin [integral to membrane]
Outputs: uPA/uPAR/alphaM/beta2 Integrin [integral to membrane]
Where:
  uPA/uPAR {active, form 2} = complex of uPA chain B (PLAU), uPA long chain A (PLAU), uPAR (PLAUR)
  alphaM/beta2 Integrin = complex of alphaM Integrin (ITGAM), beta2 Integrin (ITGB2)
  uPA/uPAR/alphaM/beta2 Integrin = complex of alphaM Integrin (ITGAM), uPA chain B (PLAU), uPA long chain A (PLAU), beta2 Integrin (ITGB2), uPAR (PLAUR)
Evidence (PubMed): 12393547, 12665127, 7836767
Leads to: step 2

Reaction 2: Complex assembly
Inputs: Fibrinogen + uPA/uPAR/alphaM/beta2 Integrin [integral to membrane]
Outputs: uPA/uPAR/alphaM/beta2 Integrin/Fibrinogen [integral to membrane]
Where:
  Fibrinogen = complex of 2 Fibrinogen beta chain (FGB), 2 Fibrinogen alpha chain (FGA), 2 Fibrinogen gamma chain (FGG)
  uPA/uPAR/alphaM/beta2 Integrin/Fibrinogen = complex of alphaM Integrin (ITGAM), uPA chain B (PLAU), 2 Fibrinogen beta chain (FGB), uPA long chain A (PLAU), 2 Fibrinogen alpha chain (FGA), beta2 Integrin (ITGB2), uPAR (PLAUR), 2 Fibrinogen gamma chain (FGG)
Evidence (PubMed): 12665127

Reaction 3: Complex assembly
Inputs: uPAR (PLAUR) [plasma membrane] + alphaM/beta2 Integrin [integral to membrane]
Outputs: uPAR/alphaM/beta2 Integrin [integral to membrane]
Where:
  uPAR/alphaM/beta2 Integrin = complex of alphaM Integrin (ITGAM), beta2 Integrin (ITGB2), uPAR (PLAUR)
Evidence (PubMed): 8621779, 10744708, 8703217
Leads to: step 4

Reaction 4: Complex assembly
Inputs: Fibrinogen + uPAR/alphaM/beta2 Integrin [integral to membrane]
Outputs: uPAR/alphaM/beta2 Integrin/Fibrinogen [integral to membrane]
Where:
  uPAR/alphaM/beta2 Integrin/Fibrinogen = complex of alphaM Integrin (ITGAM), 2 Fibrinogen beta chain (FGB), 2 Fibrinogen alpha chain (FGA), beta2 Integrin (ITGB2), uPAR (PLAUR), 2 Fibrinogen gamma chain (FGG)
Evidence (PubMed): 8621779, 10744708

Reaction 5: Complex assembly
Inputs: ICAM2 + alphaL/beta2 Integrin [integral to membrane]
Outputs: alphaL/beta2 Integrin/ICAM2 [integral to membrane]
Where:
  alphaL/beta2 Integrin = complex of beta2 Integrin (ITGB2), alphaL Integrin (ITGAL)
  alphaL/beta2 Integrin/ICAM2 = complex of ICAM2, beta2 Integrin (ITGB2), alphaL Integrin (ITGAL)
Evidence (PubMed): 1676048, 9153399, 2497351

Reaction 6: Complex assembly
Inputs: Thy1 + alphaM/beta2 Integrin [integral to membrane]
Outputs: alphaM/beta2 Integrin/THY1 [integral to membrane]
Where:
  alphaM/beta2 Integrin/THY1 = complex of alphaM Integrin (ITGAM), beta2 Integrin (ITGB2), Thy1
Evidence (PubMed): 15004192

Reaction 7: Complex assembly
Inputs: Mindin (SPON2) + alphaM/beta2 Integrin [integral to membrane]
Outputs: alphaM/beta2 Integrin/Mindin [integral to membrane]
Where:
  alphaM/beta2 Integrin/Mindin = complex of alphaM Integrin (ITGAM), Mindin (SPON2), beta2 Integrin (ITGB2)
Evidence (PubMed): 19153605, 16105980

Reaction 8: Complex assembly
Inputs: alphaX/beta2 Integrin [integral to membrane] + Fibrinogen
Outputs: alphaX/beta2 Integrin/Fibrinogen [integral to membrane]
Where:
  alphaX/beta2 Integrin = complex of alphaX Integrin (ITGAX), beta2 Integrin (ITGB2)
  alphaX/beta2 Integrin/Fibrinogen = complex of 2 Fibrinogen beta chain (FGB), alphaX Integrin (ITGAX), 2 Fibrinogen alpha chain (FGA), beta2 Integrin (ITGB2), 2 Fibrinogen gamma chain (FGG)
Evidence (PubMed): 1671533, 17339034, 15665082, 10543983

Reaction 9: Complex assembly
Inputs: alphaM/beta2 Integrin [integral to membrane] + iC3b
Outputs: alphaM/beta2 Integrin/iC3bi [integral to membrane]
Where:
  alphaM/beta2 Integrin/iC3bi = complex of alphaM Integrin (ITGAM), iC3b, beta2 Integrin (ITGB2)
Evidence (PubMed): 7679388, 15485828, 7153706, 6225125, 12816955

Reaction 10: Complex assembly
Inputs: pro-uPA (PLAU) {inactive} [extracellular region] + alphaM/beta2 Integrin [integral to membrane]
Outputs: pro-uPA/alphaM/beta2 Integrin [integral to membrane]
Where:
  pro-uPA/alphaM/beta2 Integrin = complex of alphaM Integrin (ITGAM), beta2 Integrin (ITGB2), pro-uPA (PLAU) {active}
Evidence (PubMed): 14769799

Reaction 11: Complex assembly
Inputs: ICAM3 + alphaD/beta2 Integrin [integral to membrane]
Outputs: alphaD/beta2 Integrin/ICAM3 [integral to membrane]
Where:
  alphaD/beta2 Integrin = complex of beta2 Integrin (ITGB2), alphaD Integrin (ITGAD)
  alphaD/beta2 Integrin/ICAM3 = complex of ICAM3, alphaD/beta2
Evidence (PubMed): 8777714

Reaction 12: Complex assembly
Inputs: ICAM3 + alphaL/beta2 Integrin [integral to membrane]
Outputs: alphaL/beta2 Integrin/ICAM3 [integral to membrane]
Where:
  alphaL/beta2 Integrin/ICAM3 = complex of ICAM3, beta2 Integrin (ITGB2), alphaL Integrin (ITGAL)
Evidence (PubMed): 18354203, 1676048, 1448173, 15728350, 1448174, 1730916

Reaction 13: Complex assembly
Inputs: tPA (PLAT) + alphaM/beta2 Integrin [integral to membrane]
Outputs: alphaM/beta2 Integrin/tPA [integral to membrane]
Where:
  alphaM/beta2 Integrin/tPA = complex of alphaM Integrin (ITGAM), tPA (PLAT), beta2 Integrin (ITGB2)
Evidence (PubMed): 15328156, 16601674

Reaction 14: Complex assembly
Inputs: alphaM/beta2 Integrin + JAM-C (JAM3)
Outputs: alphaM/beta2 Integrin/JAM-C
Compartment: integral to membrane
Where:
  alphaM/beta2 Integrin/JAM-C = complex of alphaM Integrin (ITGAM), beta2 Integrin (ITGB2), JAM-C (JAM3)
Evidence (PubMed): 12208882, 17379836, 16093349

Reaction 15: Complex assembly
Inputs: ICAM1 + alphaL/beta2 Integrin [integral to membrane]
Outputs: alphaL/beta2 Integrin/ICAM1 [integral to membrane]
Where:
  alphaL/beta2 Integrin/ICAM1 = complex of beta2 Integrin (ITGB2), ICAM1, alphaL Integrin (ITGAL)
Evidence (PubMed): 1346139, 15958383

Reaction 16: Complex assembly
Inputs: alphaM/beta2 Integrin [integral to membrane] + ICAM2
Outputs: alphaM/beta2 Integrin/ICAM2 [integral to membrane]
Where:
  alphaM/beta2 Integrin/ICAM2 = complex of alphaM Integrin (ITGAM), ICAM2, beta2 Integrin (ITGB2)
Evidence (PubMed): 7561061

Reaction 17: Complex assembly
Inputs: CYR61 (CCN1) + alphaM/beta2 Integrin [integral to membrane]
Outputs: alphaM/beta2 Integrin/CYR61 [integral to membrane]
Where:
  alphaM/beta2 Integrin/CYR61 = complex of alphaM Integrin (ITGAM), CYR61 (CCN1), beta2 Integrin (ITGB2)
Evidence (PubMed): 12736251, 12036876

Reaction 18: Complex assembly
Inputs: PROC + alphaM/beta2 Integrin [integral to membrane]
Outputs: alphaM/beta2 Integrin/PROC [integral to membrane]
Where:
  alphaM/beta2 Integrin/PROC = complex of alphaM Integrin (ITGAM), beta2 Integrin (ITGB2), PROC
Evidence (PubMed): 20458145

Reaction 19: Complex assembly
Inputs: alphaM/beta2 Integrin [integral to membrane] + CD40L (CD40LG)
Outputs: alphaM/beta2 Integrin/CD40L [integral to membrane]
Where:
  alphaM/beta2 Integrin/CD40L = complex of alphaM Integrin (ITGAM), beta2 Integrin (ITGB2), CD40L (CD40LG)
Evidence (PubMed): 17372166

Reaction 20: Complex assembly
Inputs: alphaM/beta2 Integrin [integral to membrane] + Factor X
Outputs: alphaM/beta2 Integrin/Factor X [integral to membrane]
Where:
  Factor X = complex of Factor X heavy chain (F10), Factor X light chain (F10)
  alphaM/beta2 Integrin/Factor X = complex of Factor X heavy chain (F10), alphaM Integrin (ITGAM), Factor X light chain (F10), beta2 Integrin (ITGB2)
Evidence (PubMed): 15485828, 8920993, 2971972

Reaction 21: Complex assembly
Inputs: ICAM1 + alphaM/beta2 Integrin [integral to membrane]
Outputs: alphaM/beta2 Integrin/ICAM1 [integral to membrane]
Where:
  alphaM/beta2 Integrin/ICAM1 = complex of alphaM Integrin (ITGAM), beta2 Integrin (ITGB2), ICAM1
Evidence (PubMed): 7678422, 1980124, 7679388, 15485828, 2566624

Reaction 22: Complex assembly
Inputs: GPIbA (GP1BA) + alphaM/beta2 Integrin [integral to membrane]
Outputs: alphaM/beta2 Integrin/GPIbA [integral to membrane]
Where:
  alphaM/beta2 Integrin/GPIbA = complex of alphaM Integrin (ITGAM), GPIbA (GP1BA), beta2 Integrin (ITGB2)
Evidence (PubMed): 16260637, 10899906, 14530377

Reaction 23: Complex assembly
Inputs: alphaX/beta2 Integrin [integral to membrane] + iC3b
Outputs: alphaX/beta2 Integrin/iC3b [integral to membrane]
Where:
  alphaX/beta2 Integrin/iC3b = complex of iC3b, alphaX Integrin (ITGAX), beta2 Integrin (ITGB2)
Evidence (PubMed): 7512600

Reaction 24: Complex assembly
Inputs: Fc gamma RIIa (FCGR2A) + alphaM/beta2 Integrin [integral to membrane]
Outputs: alphaM/beta2 Integrin/Fc gamma RIIa [integral to membrane]
Where:
  alphaM/beta2 Integrin/Fc gamma RIIa = complex of alphaM Integrin (ITGAM), Fc gamma RIIa (FCGR2A), beta2 Integrin (ITGB2)
Evidence (PubMed): 16846215, 8955219

Reaction 25: Complex assembly
Inputs: Fibrinogen + alphaM/beta2 Integrin [integral to membrane]
Outputs: alphaM/beta2 Integrin/Fibrinogen [integral to membrane]
Where:
  alphaM/beta2 Integrin/Fibrinogen = complex of alphaM Integrin (ITGAM), 2 Fibrinogen beta chain (FGB), 2 Fibrinogen alpha chain (FGA), beta2 Integrin (ITGB2), 2 Fibrinogen gamma chain (FGG)
Evidence (PubMed): 7678422, 7679388, 15485828, 7516332, 2971974

Reaction 26: Complex assembly
Inputs: alphaM/beta2 Integrin [integral to membrane] + TFGBI (TGFBI)
Outputs: alphaM/beta2 Integrin/TGFBI [integral to membrane]
Where:
  alphaM/beta2 Integrin/TGFBI = complex of alphaM Integrin (ITGAM), TGFBI, beta2 Integrin (ITGB2)
Evidence (PubMed): 18083624

Reaction 27: Complex assembly
Inputs: ICAM4 + alphaM/beta2 Integrin [integral to membrane]
Outputs: alphaM/beta2 Integrin/ICAM4 [integral to membrane]
Where:
  alphaM/beta2 Integrin/ICAM4 = complex of alphaM Integrin (ITGAM), ICAM4, beta2 Integrin (ITGB2)
Evidence (PubMed): 10846180

Reaction 28
Inputs: alphaX/beta2 Integrin [integral to membrane] + heparin
Outputs: alphaX/beta2 Integrin/heparin [integral to membrane]
Where:
  alphaX/beta2 Integrin/heparin = complex of alphaX Integrin (ITGAX), beta2 Integrin (ITGB2), heparin
Evidence (PubMed): 17699512

Reaction 29: Complex assembly
Inputs: ICAM4 + alphaL/beta2 Integrin [integral to membrane]
Outputs: alphaL/beta2 Integrin/ICAM4 [integral to membrane]
Where:
  alphaL/beta2 Integrin/ICAM4 = complex of ICAM4, beta2 Integrin (ITGB2), alphaL Integrin (ITGAL)
Evidence (PubMed): 10846180

Reaction 30: Complex assembly
Inputs: alphaX/beta2 Integrin [integral to membrane] + ICAM1
Outputs: alphaX/beta2 Integrin/ICAM1 [integral to membrane]
Where:
  alphaX/beta2 Integrin/ICAM1 = complex of alphaX Integrin (ITGAX), beta2 Integrin (ITGB2), ICAM1
Evidence (PubMed): 20803088

Reaction 31: Complex assembly
Inputs: JAM-A (F11R) + alphaL/beta2 Integrin [integral to membrane]
Outputs: alphaL/beta2 Integrin/JAM-A [integral to membrane]
Where:
  alphaL/beta2 Integrin/JAM-A = complex of beta2 Integrin (ITGB2), JAM-A (F11R), alphaL Integrin (ITGAL)
Evidence (PubMed): 11812992, 15528364, 15681301

Reaction 32: Complex assembly
Inputs: VCAM1 + alphaD/beta2 Integrin [integral to membrane]
Outputs: alphaD/beta2 Integrin/VCAM1 [integral to membrane]
Where:
  alphaD/beta2 Integrin/VCAM1 = complex of beta2 Integrin (ITGB2), VCAM1, alphaD Integrin (ITGAD)
Evidence (PubMed): 9841932, 14668059, 10438935

Reaction 33: Complex assembly
Inputs: alphaM/beta2 Integrin [integral to membrane] + Kininogen (KNG1)
Outputs: alphaM/beta2 Integrin/Kininogen [integral to membrane]
Where:
  alphaM/beta2 Integrin/Kininogen = complex of alphaM Integrin (ITGAM), beta2 Integrin (ITGB2), Kininogen (KNG1)
Evidence (PubMed): 12952972, 10845911

Genes (29): C3, CCN1, CD40LG, F10, F11R, FCGR2A, FGA, FGB, FGG, GP1BA, ICAM1, ICAM2, ICAM3, ICAM4, ITGAD, ITGAL, ITGAM, ITGAX, ITGB2, JAM3, KNG1, PLAT, PLAU, PLAUR, PROC, SPON2, TGFBI, THY1, VCAM1

Name of the pathway: Beta2 integrin cell surface interactions
NCI-Nature Pathway Interaction Database integrin2_pathway